# NADP-dependent alcohol dehydrogenase 7 (ADH7, YCR105W, UniProt P25377); also called NADP-dependent alcohol dehydrogenase VII, ADHVII

Organism: Saccharomyces cerevisiae S288C
EC: 1.1.1.2
General function: Involved in zinc ion binding
Specific function: NADP-dependent alcohol dehydrogenase with a broad substrate specificity

## Reactions
Glycerol + NADP <=> Glyceraldehyde + NADPH + hydron
Phenylacetaldehyde + hydron + NADH => 2-phenylethanol + NAD
4-Hydroxyphenylacetaldehyde + NADH + hydron => NAD + Tyrosol
Indoleacetaldehyde + NADH + hydron => NAD + tryptophol
Acetaldehyde + hydron + NADH <=> Ethanol + NAD
2-Methylbutanal + NADPH + hydron => NADP + 2-methylbutan-1-ol
Phenylacetaldehyde + NADPH + hydron => NADP + 2-phenylethanol
3-methylbutanal + NADPH + hydron => NADP + isoamylol
isobutyraldehyde + NADPH + hydron => NADP + isobutanol

## Pathways
Ethanol fermentation (PW002448); Glycerol metabolism (PW002407); Isoleucine degradation (PW002491); Leucine Degradation (PW002490); Phenylalanine metabolism (PW002437); Glycerolipid metabolism (ec00561); Glycolysis / Gluconeogenesis (ec00010); Phenylalanine metabolism (ec00360); Pyruvate metabolism (ec00620); Tryptophan metabolism (ec00380)

## Metabolites
Acetaldehyde; NAD; Phenylacetaldehyde; NADH; Glycerol; Indoleacetaldehyde; NADPH; NADP; isobutyraldehyde; 2-Methylbutanal; 3-methylbutanal; 2-methylbutan-1-ol; isoamylol; isobutanol; tryptophol; hydron; Ethanol; 2-phenylethanol; Tyrosol; Glyceraldehyde; 4-Hydroxyphenylacetaldehyde

## Gene Ontology
Function: binding; ion binding; cation binding; metal ion binding; transition metal ion binding; oxidoreductase activity; zinc ion binding; cofactor binding; oxidoreductase activity, acting on CH-OH group of donors; oxidoreductase activity, acting on the CH-OH group of donors, NAD or NADP as acceptor; catalytic activity
Process: oxidation reduction; metabolic process

## References
PMID 1574125, PMID 12423374, PMID 14562106, PMID 17287358